Type: small molecule
Organism: Homo sapiens

Targets:
[this small molecule] up-regulates Excitatory_synaptic_transmission (phenotype) (indirect). PMID 11506885

Regulator: potassium(1+)
Identifier: CHEBI:29103